Gene list: PRIMARY_ROOT_ELONGATION_ZONE
Species: Arabidopsis thaliana
Database: PlantGSEA
Description: PO:0025257 primary root elongation zone
Authors: TAIR workers
Collection: PO

Genes (56):
- ABCI17 (non-intrinsic ABC protein 3)
- ALMT1 (aluminum-activated malate transporter 1)
- ANNAT1 (annexin 1)
- AT1G44830 (Integrase-type DNA-binding superfamily protein)
- AT2G28810 (Dof-type zinc finger DNA-binding family protein)
- AT3G05150 (Major facilitator superfamily protein)
- AT3G43430 (RING/U-box superfamily protein)
- AT4G00940 (Dof-type zinc finger DNA-binding family protein)
- AT4G28140 (Integrase-type DNA-binding superfamily protein)
- AT5G43040 (Cysteine/Histidine-rich C1 domain family protein)
- BIN2 (Protein kinase superfamily protein)
- bZIP5 (basic leucine-zipper 5)
- bZIP6 (basic leucine-zipper 6)
- BZIP9 (basic leucine zipper 9)
- CLE1 (CLAVATA3/ESR-RELATED 1)
- CLE16 (CLAVATA3/ESR-RELATED 16)
- CLE17 (CLAVATA3/ESR-RELATED 17)
- CLE18 (CLAVATA3/ESR-RELATED 18)
- CPC (Homeodomain-like superfamily protein)
- DAG1 (Dof-type zinc finger DNA-binding family protein)
- DRIP1 (DREB2A-interacting protein 1)
- E2F1 (E2F transcription factor 1)
- EMB3010 (Ribosomal protein S6e)
- ENO1 (enolase 1)
- ERD6 (Major facilitator superfamily protein)
- EXO70C1 (exocyst subunit exo70 family protein C1)
- GA3OX2 (gibberellin 3-oxidase 2)
- GATA20 (GATA transcription factor 20)
- GL2 (HD-ZIP IV family of homeobox-leucine zipper protein with lipid-binding START domain-containing protein)
- HB-3
- HDG7 (homeodomain GLABROUS 7)
- IDD14 (indeterminate(ID)-domain 14)
- KNAT4 (homeobox protein knotted-1-like 4)
- MGT1 (magnesium transporter 1)
- MGT2 (magnesium transporter 2)
- MGT3 (magnesium transporter 3)
- MGT4 (magnesium transporter 4)
- MGT9 (magnesium transporter 9)
- MYB46 (myb domain protein 46)
- NAC076 (NAC domain containing protein 76)
- NAC3 (NAC domain containing protein 3)
- NRAMP1 (natural resistance-associated macrophage protein 1)
- OBP2 (Dof-type zinc finger DNA-binding family protein)
- PERK14 (Protein kinase superfamily protein)
- PLDDELTA (phospholipase D delta)
- PLP3a (thioredoxin domain PLP3A-like protein)
- PMT5 (polyol/monosaccharide transporter 5)
- RD26 (NAC (No Apical Meristem) domain transcriptional regulator superfamily protein)
- RPS6 (disease resistance protein (TIR-NBS-LRR class) family)
- THE1 (protein kinase family protein)
- TMN7 (transmembrane nine 7)
- TMO6 (TARGET OF MONOPTEROS 6)
- Tudor1 (TUDOR-SN protein 1)
- Tudor2 (TUDOR-SN protein 2)
- VND7 (vascular related NAC-domain protein 7)
- XPL1 (S-adenosyl-L-methionine-dependent methyltransferases superfamily protein)
